DNA double-strand break repair pathway choice: a new focus on 53BP1
Regulation of DNA double-strand break repair pathway choice: a new focus on 53BP1. Fan ZHANG, et al. J Zhejiang Univ Sci B. 2021 Jan 15;22(1):38-46. PMC7818013, F1

. Regulation and binding proteins of 53BP1. 53BP1: p53-binding protein 1; ATM: ataxia-telangiectasia mutated; BRCT: BRCA1 carboxyl-terminal; IRIF: ionizing radiarion-induced foci; MDC1: mediator of DNA damage checkpoint protein 1; P: phosphorylated; PTIP: Pax transactivation domain-interacting protein; pH2AX: phospho-histone H2AX; RNF: RING finger protein; RIF1: regulatory factor 1; Ub: ubiquitin; UDR: ubiquitination-dependent recruitment motif.

Text mining of the figure suggests these Homo sapiens genes: MDC1, RNF8, RNF168, ATM, ME2, RIF1
